dalpatein 7-O-beta-D-apiofuranosyl-(1->6)-beta-D-glucopyranoside (cpd25786) in ModelSEED biochemistry

formula C29H32O16, charge 0, mass 638.0; SMILES COc1cc2c(=O)c(-c3cc4c(cc3OC)OCO4)coc2cc1O[C@@H]1O[C@@H](CO[C@@H]2OC[C@](O)(CO)[C@H]2O)[C@@H](O)[C@H](O)[C@H]1O; InChIKey KAZTVTFKDLJVBH-RXHUWYBMSA-N

Synonyms: dalpatein glycoside

MetaCyc CPD-9693

Formed in:
- unknown isoflavone <=> dalpatein 7-O-beta-D-apiofuranosyl-(1->6)-beta-D-glucopyranoside (rxn25408)
Consumed in:
- H2O + dalpatein 7-O-beta-D-apiofuranosyl-(1->6)-beta-D-glucopyranoside <=> H+ + beta-D-apiofuranosyl-(1->6)-D-glucose + 6,2'-dimethoxy-4',5'-methylenedioxyisoflavone (rxn25407, EC 3.2.1.-)